pranlukast
Homo sapiens, Comparative Toxicogenomics Database, MeSH C047681

Pranlukast results in decreased activity of protein:
- ABCB11 (PMID 23956101)
- CYP2C9 (PMID 15370959)

Pranlukast binds to protein:
- CYSLTR1 (PMID 10825389)

Pranlukast results in decreased expression of mRNA:
- IL5 (PMID 15650315)

Pranlukast results in decreased secretion of protein:
- IL5 (PMID 15650315)

Interactions in context:
- pranlukast inhibits the reaction [CYP2C9 protein results in increased metabolism of Tolbutamide] (PMID 15370959)
- pranlukast binds to and results in decreased activity of CYSLTR1 protein (PMID 10851239, 15650315, 9152370)
- [pranlukast binds to and results in decreased activity of CYSLTR1 protein] which affects the abundance of Calcium (PMID 10509933)
- pranlukast inhibits the reaction [CYSLTR1 protein results in increased susceptibility to Leukotriene D4] (PMID 9647482)
- pranlukast inhibits the reaction [Leukotriene C4 binds to CYSLTR1 protein] (PMID 10825389, 11996896)
- pranlukast inhibits the reaction [Leukotriene D4 binds to and results in increased activity of CYSLTR1 protein] (PMID 10391245, 9620942)
- pranlukast inhibits the reaction [[Leukotriene D4 binds to and results in increased activity of CYSLTR1 protein] which results in increased abundance of Calcium] (PMID 10462554)
- pranlukast inhibits the reaction [Leukotriene D4 binds to CYSLTR1 protein] (PMID 10825389, 11996896)
- pranlukast binds to and results in decreased activity of CYSLTR2 protein (PMID 10851239)
- pranlukast inhibits the reaction [Leukotriene D4 binds to CYSLTR2 protein] (PMID 10851239)
- [pranlukast co-treated with Dexamethasone] results in decreased secretion of IL5 protein (PMID 15650315)
- LTC4S gene polymorphism affects the susceptibility to pranlukast (PMID 12360108)
- pranlukast inhibits the reaction [SLC22A9 protein results in increased uptake of estrone sulfate] (PMID 17132213)

Effects on cell and tissue processes:
- pranlukast inhibits the reaction [Leukotriene D4 promotes the reaction [EGF protein results in increased DNA synthesis involved in mitotic DNA replication]], in Respiratory System, Muscle, Smooth, Cells, Cultured (PMID 9730873)
- pranlukast inhibits the reaction [Leukotriene D4 results in increased smooth muscle contraction], in Respiratory System, Muscle, Smooth, Cells, Cultured (PMID 9730873)
